Organism: Homo sapiens
Source: UniProt family, subfamily

Members (16):
- CHRNA1, CHRNA10, CHRNA2, CHRNA3, CHRNA4, CHRNA5, CHRNA6, CHRNA7, CHRNA9, CHRNB1, CHRNB2, CHRNB3, CHRNB4, CHRND, CHRNE, CHRNG

Category: Acetylcholine receptor (TC 1.A.9.1)